Source: MiMeDB, the Microbial Metabolites Database

Reactions (main precursor => main product)
Oxoglutaric acid => L-Glutamic acid; enzyme: L-Alanine Transaminase; type: glutamate metabolism, among them Acidaminococcus intestini, Acinetobacter baumannii, Acinetobacter pittii, Acinetobacter junii, Actinobacillus pleuropneumoniae, Aggregatibacter aphrophilus, Agrobacterium tumefaciens, Alcaligenes faecalis, Cytobacillus firmus, Bacteroides caccae, Bifidobacterium animalis, Bifidobacterium longum, Bordetella hinzii, Bradyrhizobium elkanii, Brevibacillus agri, Brevibacillus borstelensis, Brevibacillus brevis, Brevibacterium linens, Brevibacterium ravenspurgense, Butyrivibrio fibrisolvens, Campylobacter jejuni, Candidatus Nitrososphaera gargensis, Citrobacter amalonaticus, Citrobacter freundii, Citrobacter koseri, Citrobacter portucalensis, Citrobacter youngae, Intestinibacter bartlettii, Clostridium botulinum, Clostridioides difficile, Clostridium perfringens, Paeniclostridium sordellii, testosteroni, Cronobacter sakazakii, Delftia acidovorans, Dorea formicigenerans, Eggerthella lenta, Eggerthella sp. 1_3_56FAA, Klebsiella aerogenes, Enterobacter asburiae, Enterobacter cloacae, Enterobacter hormaechei, Enterobacteriaceae bacterium 9_2_54FAA, Escherichia albertii, Escherichia coli, Escherichia fergusonii, Escherichia sp. 4_1_40B, Eubacterium rectale, Grimontia hollisae, Haemophilus influenzae, Haemophilus parainfluenzae, Hafnia alvei, Klebsiella michiganensis, Klebsiella pneumoniae, Klebsiella variicola, Kocuria rhizophila, Kytococcus sedentarius, Lactiplantibacillus plantarum, Lactococcus lactis, Laribacter hongkongensis, Leuconostoc mesenteroides, Lysinibacillus fusiformis, Lysinibacillus sphaericus, Megasphaera elsdenii, Micrococcus luteus, Moraxella catarrhalis, Ochrobactrum anthropi, Ochrobactrum intermedium, Oxalobacter formigenes, Paracoccus yeei, Peptostreptococcus anaerobius, Prevotella bivia, freudenreichii, Pseudomonas aeruginosa, Pseudomonas fluorescens, Pseudomonas monteilii, Pseudomonas nitroreducens, Pseudomonas putida, Pseudomonas stutzeri, Raoultella planticola, Ruminococcus albus, Ruminococcus bromii, Ruminococcus flavefaciens, Salmonella enterica, Serratia liquefaciens, Serratia marcescens, Shigella flexneri, Shigella sonnei, Stenotrophomonas maltophilia, Stenotrophomonas rhizophila, Streptococcus agalactiae, Streptococcus australis, Streptococcus cristatus, Streptococcus gallolyticus, Streptococcus gordonii, Streptococcus intermedius, Streptococcus oralis, Streptococcus parasanguinis, Streptococcus parauberis, Streptococcus pneumoniae, Streptococcus pyogenes, Streptococcus salivarius, Streptococcus thermophilus, Streptococcus vestibularis, Vibrio fluvialis, Vibrio furnissii, Vibrio parahaemolyticus, Yersinia bercovieri, Yersinia enterocolitica, Yersinia frederiksenii, Yersinia kristensenii, pseudotuberculosis, Yersinia rohdei; source KEGG; VMH

Subsystem: 4